Organism: Homo sapiens
Source: HTRIdb
Content: experimentally verified transcription factor binding to human genes, grouped by technique and paper

Chromatin Immunoprecipitation, PMID 12364593 (1):
TAF7

Chromatin Immunoprecipitation, PMID 12391156 (2):
CDH1, BCL2

Chromatin Immunoprecipitation, PMID 12975361 (1):
- F2R (coagulation factor II thrombin receptor)

Chromatin Immunoprecipitation, PMID 17651731 (1):
APP

Chromatin Immunoprecipitation, PMID 19154347 (1):
- KCTD10 (potassium channel tetramerization domain containing 10)

Dnase I Footprinting, PMID 9880562 (1):
- PVR (PVR cell adhesion molecule)

Electrophoretic Mobility Shift Assay, PMID 10224156 (1):
- SMPD1 (sphingomyelin phosphodiesterase 1)

Electrophoretic Mobility Shift Assay, PMID 10506168 (1):
- MMP2 (matrix metallopeptidase 2)

Electrophoretic Mobility Shift Assay, PMID 10715552 (1):
- CSH1 (chorionic somatomammotropin hormone 1)

Electrophoretic Mobility Shift Assay, PMID 10848972 (1):
ADM

Electrophoretic Mobility Shift Assay, PMID 1634545 (1):
- SP1 (Sp1 transcription factor)

Electrophoretic Mobility Shift Assay, PMID 16886907 (1):
- FMR1 (fragile X messenger ribonucleoprotein 1)

Electrophoretic Mobility Shift Assay, PMID 17317820 (1):
PLAUR

Electrophoretic Mobility Shift Assay, PMID 7559606 (1):
- IGFBP5 (insulin like growth factor binding protein 5)

Electrophoretic Mobility Shift Assay, PMID 8342330 (1):
SERPINE1

Electrophoretic Mobility Shift Assay, PMID 9049304 (1):
VEGFA

Electrophoretic Mobility Shift Assay, PMID 9067290 (1):
NME3

Transcription factor: TFAP2A (transcription factor AP-2 alpha)
